Organism: Homo sapiens
Modification: phosphorylation

Substrates and sites (the sources may list a subunit or partner of the modifying enzyme):
CTNNB1: Tyr142 [PhosphoSite, REACH, Sparser; PMID 22558232, 33605517]
[this protein]: Tyr769 [PhosphoSite, RLIMS-P, SIGNOR; PMID 21957444, 15629145]; Tyr770 [HPRD, PhosphoSite, phosphoELM]
GLO1: Tyr136 [SIGNOR; PMID 34838714]
GRB2: Tyr160 [PhosphoSite, REACH; PMID 26103942]
PLCG1: Tyr771 [KEA; PMID 12601080, 15144186, 15592455, 16038803, 1689310, 1708307, 7682059, 8657103]; Tyr783 [KEA; PMID 12601080, 16038803, 16126727, 16153436, 1689310, 1708307, 7682059, 8657103, 8885868]; Tyr1253 [KEA; PMID 12601080, 15144186, 1689310, 17081983, 1708307, 7682059, 8885868]; Tyr1254 [KEA; PMID 12601080, 15144186, 1689310, 17081983, 1708307, 7682059, 8885868]
PTEN: Tyr240 [HPRD, PhosphoSite, REACH, SIGNOR, Sparser, phosphoELM; PMID 22891331, 30827889, 31085179, 32000794, 32984016, 33659963]
RPS6KA3: Tyr488 [PhosphoSite, phosphoELM]

Enzyme: FGFR2
Protein name: Fibroblast growth factor receptor 2